# The Putative Cobalt Transporter (CbtAB) Family (TC 9.B.69)

Transporter Classification Database family. Class 9: Incompletely Characterized Transport Systems; subclass 9.B: Putative transport proteins. 2 transport systems.

9.B.69.1.1  The putative cobalt transporter CbtAB
  Example: CbtAB of Pseudomonas putida CbtA (A5W2Y3) CbtB (A5W2Y4) [Proteobacteria, Mycobacteria]
  Substrates: cobalt(2+)
  Proteins: A5W2Y3 - Cobalt transporter, subunit CbtA - Pseudomonas putida (strain F1 / ATCC 700007) - 6 TMS; A5W2Y4 - Cobalt transporter, subunit CbtB - Pseudomonas putida (strain F1 / ATCC 700007) - 1 TMS - Secreted
  Pfam: PF09489

9.B.69.1.2  CbtAB of 253 and 71 aas, respectively, with 6 TMSs in a 1 + 2 + 3 TMS arrangement and with 1 N-terminal TMS, respectively.
  Example: CbtAB of Mycolicibacterium fortuitum
  Proteins: ALI29227.1 - CbtA - Mycolicibacterium fortuitum - 6 TMS; SUA02648.1 - putative cobalt transporter subunit (CbtB) - Mycolicibacterium fortuitum - 1 TMS